MNXR163950: meromycolic acid enoyl-[acyl-carrier-protein] reductase

Reaction: NADH + H(+) + a trans-Delta2-meromycolyl-[acp] = an acyl-[acp domain within a fatty acid synthase] + NAD(+)
Mass and charge balanced.
Compounds:
- NADH (MNXM10; chebi:57945), C21H27N7O14P2, charge -2, SMILES NC(=O)C1=CN([C@@H]2O[C@H](COP(=O)([O-])OP(=O)([O-])OC[C@H]3O[C@@H](N4C=NC5=C4N=CN=C5N)[C@H](O)[C@@H]3O)[C@@H](O)[C@H]2O)C=CC1
- H(+) (MNXM1; mnx:PROTON), H, charge 1, SMILES [H+]
- a trans-Delta2-meromycolyl-[acp] (MNXM744054; metacycM:Trans-Delta2-meromycolyl-ACP), C17H26N3O9PS*3, charge -1, SMILES [*]/C=C/C(=O)SCCNC(=O)CCNC(=O)[C@H](O)C(C)(C)COP(=O)([O-])OC[C@H](N[*])C([*])=O
- an acyl-[acp domain within a fatty acid synthase] (MNXM743784; metacycM:Acyl-TYPE-I-FAS-ACPs), C17H28N3O9PS*3, charge -1, SMILES [*]CCC(=O)SCCNC(=O)CCNC(=O)[C@H](O)C(C)(C)COP(=O)([O-])OC[C@H](N[*])C([*])=O
- NAD(+) (MNXM8; chebi:57540), C21H26N7O14P2, charge -1, SMILES NC(=O)C1=CC=C[N+]([C@@H]2O[C@H](COP(=O)([O-])OP(=O)([O-])OC[C@H]3O[C@@H](N4C=NC5=C4N=CN=C5N)[C@H](O)[C@@H]3O)[C@@H](O)[C@H]2O)=C1
EC numbers: 1.3.1.118 (meromycolic acid enoyl-[acyl-carrier-protein] reductase)

The same reaction in each source database:
- MetaCyc RXN-18468: a meromycolyl-[acp] + NAD+ <= a trans-Delta2-meromycolyl-[acp] + NADH + H+
